Curated chemical-gene interactions, Comparative Toxicogenomics Database (part 1 of 7)
Organism: Homo sapiens

The compound affects the expression of mRNA:
- CMC1, CPSF1, DAZ3, ENO3, FRG1, KIN, KLF16, MFSD12, MPC1, NBL1, PPM1A, RASSF9, SEC24C, SKP1, SSU72, THOP1, ZNF136, ZNF524 (PMID 20823639)

The compound results in increased methylation of promoter:
- SOD1, TNF, TOP2A (PMID 29217486)

The compound results in decreased methylation of 5' UTR:
- IL6 (PMID 32437847)

The compound results in increased methylation of 5' UTR:
- TNF (PMID 32437847)

Interactions in context:
- [the compound co-treated with Ozone] results in increased oxidation of AAAS mRNA (PMID 32699268)
- [the compound co-treated with Ozone] affects the expression of AASDH mRNA (PMID 32699268)
- [the compound co-treated with Ozone] results in increased oxidation of ABCA5 mRNA (PMID 32699268)
- [the compound co-treated with Ozone] results in increased expression of and results in increased oxidation of ABCC3 mRNA (PMID 32699268)
- [the compound co-treated with Ozone] affects the expression of ABCC4 mRNA (PMID 32699268)
- [the compound co-treated with Ozone] results in increased oxidation of ABCE1 mRNA (PMID 32699268)
- [the compound co-treated with Ozone] results in increased oxidation of ABHD12 mRNA (PMID 32699268)
- [the compound co-treated with Ozone] results in increased oxidation of ABHD16A mRNA (PMID 32699268)
- [the compound co-treated with Ozone] results in increased oxidation of ABI1 mRNA (PMID 32699268)
- [the compound co-treated with Ozone] results in decreased expression of ABL2 mRNA (PMID 32699268)
- [the compound co-treated with Ozone] results in decreased expression of and results in increased oxidation of ABLIM1 mRNA (PMID 32699268)
- [the compound co-treated with Ozone] results in decreased expression of and results in increased oxidation of ACACA mRNA (PMID 32699268)
- [the compound co-treated with Ozone] results in increased expression of and results in increased oxidation of ACAD11 mRNA (PMID 32699268)
- [the compound co-treated with Ozone] results in increased expression of ACKR1 mRNA (PMID 32699268)
- [the compound co-treated with Ozone] results in increased expression of ACO1 mRNA (PMID 32699268)
- [the compound co-treated with Ozone] results in decreased expression of ACSL3 mRNA (PMID 32699268)
- [the compound co-treated with Ozone] results in decreased expression of and results in increased oxidation of ACSS2 mRNA (PMID 32699268)
- [the compound co-treated with Ozone] results in increased expression of and results in increased oxidation of ACTB mRNA (PMID 32699268)
- [the compound co-treated with Ozone] results in decreased expression of ACTG1 mRNA (PMID 32699268)
- [the compound co-treated with Ozone] results in decreased expression of ACTN1 mRNA (PMID 32699268)
- [the compound co-treated with Ozone] results in increased oxidation of ACTR3 mRNA (PMID 32699268)
- [the compound co-treated with Ozone] results in increased oxidation of ACTR8 mRNA (PMID 32699268)
- [the compound co-treated with Ozone] results in increased oxidation of ADAM15 mRNA (PMID 32699268)
- [the compound co-treated with Ozone] results in increased oxidation of ADAM17 mRNA (PMID 32699268)
- [the compound co-treated with Ozone] results in increased expression of and results in increased oxidation of ADAR mRNA (PMID 32699268)
- [the compound co-treated with Ozone] results in increased oxidation of ADCY3 mRNA (PMID 32699268)
- [the compound co-treated with Ozone] results in decreased expression of ADCY7 mRNA (PMID 32699268)
- [the compound co-treated with Ozone] results in decreased expression of and results in increased oxidation of ADD1 mRNA (PMID 32699268)
- [the compound co-treated with Ozone] results in decreased expression of and results in increased oxidation of ADGRG1 mRNA (PMID 32699268)
- [the compound co-treated with Ozone] results in decreased expression of ADM mRNA (PMID 32699268)
- [the compound co-treated with Ozone] results in increased oxidation of ADNP mRNA (PMID 32699268)
- [the compound co-treated with Ozone] results in increased oxidation of ADPGK mRNA (PMID 32699268)
- [the compound co-treated with Ozone] results in increased oxidation of AEN mRNA (PMID 32699268)
- [the compound co-treated with Ozone] results in increased oxidation of AFDN mRNA (PMID 32699268)
- [the compound co-treated with Ozone] results in increased oxidation of AFF1 mRNA (PMID 32699268)
- [the compound co-treated with Ozone] results in increased oxidation of AFF4 mRNA (PMID 32699268)
- [the compound co-treated with Ozone] results in increased oxidation of AGBL5 mRNA (PMID 32699268)
- [the compound co-treated with Ozone] results in decreased expression of AGL mRNA (PMID 32699268)
- [the compound co-treated with Ozone] results in decreased expression of AGO2 mRNA (PMID 32699268)
- [the compound co-treated with Ozone] results in decreased expression of AGPAT3 mRNA (PMID 32699268)
- [the compound co-treated with Ozone] results in increased oxidation of AGRN mRNA (PMID 32699268)
- [the compound co-treated with Ozone] results in decreased expression of AHCTF1 mRNA (PMID 32699268)
- [the compound co-treated with Ozone] results in decreased expression of AHNAK mRNA (PMID 32699268)
- [the compound co-treated with Ozone] results in decreased expression of AHNAK2 mRNA (PMID 32699268)
- [the compound co-treated with Ozone] results in increased oxidation of AIFM1 mRNA (PMID 32699268)
- [the compound co-treated with Ozone] results in decreased expression of and results in increased oxidation of AIRIM mRNA (PMID 32699268)
- [the compound co-treated with Ozone] results in increased oxidation of AK3 mRNA (PMID 32699268)
- [the compound co-treated with Ozone] results in increased oxidation of AKAP1 mRNA (PMID 32699268)
- [the compound co-treated with Ozone] results in increased oxidation of AKAP13 mRNA (PMID 32699268)
- [the compound co-treated with Ozone] results in increased expression of AKAP8L mRNA (PMID 32699268)
- [the compound co-treated with Ozone] results in decreased expression of AKIP1 mRNA (PMID 32699268)
- [the compound co-treated with Ozone] results in increased expression of AKIRIN1 mRNA (PMID 32699268)
- [the compound co-treated with Ozone] results in increased oxidation of AKR1C3 mRNA (PMID 32699268)
- [the compound co-treated with Ozone] results in increased oxidation of AKR7A2 mRNA (PMID 32699268)
- [the compound co-treated with Ozone] affects the expression of AKT2 mRNA (PMID 32699268)
- [the compound co-treated with Ozone] results in increased oxidation of ALDH16A1 mRNA (PMID 32699268)
- [the compound co-treated with Ozone] results in increased oxidation of ALDH1A3 mRNA (PMID 32699268)
- [the compound co-treated with Ozone] results in decreased expression of and results in increased oxidation of ALDH1L1 mRNA (PMID 32699268)
- [the compound co-treated with Ozone] affects the expression of and affects the oxidation of ALDH3A2 mRNA (PMID 32699268)
- [the compound co-treated with Ozone] results in decreased expression of ALDH3B1 mRNA (PMID 32699268)
- [the compound co-treated with Ozone] results in increased expression of and results in increased oxidation of ALDH7A1 mRNA (PMID 32699268)
- [the compound co-treated with Ozone] affects the expression of ALG13 mRNA (PMID 32699268)
- [the compound co-treated with Ozone] results in increased oxidation of ALKBH8 mRNA (PMID 32699268)
- [the compound co-treated with Ozone] results in decreased expression of ALPK1 mRNA (PMID 32699268)
- [[the compound results in increased abundance of Acrolein] which results in increased abundance of S-(2-carboxyethyl)-N-acetylcysteine] which results in increased expression of ALPL protein (PMID 34668566)
- [[the compound results in increased abundance of Acrolein] which results in increased abundance of S-(3-hydroxypropyl)cysteine N-acetate] which results in increased expression of ALPL protein (PMID 34668566)
- [[the compound results in increased abundance of Acrylamide] which results in increased abundance of N-acetyl-S-(2-carbamoylethyl)cysteine] which results in increased expression of ALPL protein (PMID 34668566)
- [[the compound results in increased abundance of Acrylonitrile] which results in increased abundance of N-acetyl-S-(2-cyanoethyl)cysteine] which results in increased expression of ALPL protein (PMID 34668566)
- [[the compound results in increased abundance of Styrene] which results in increased abundance of mandelic acid] which results in increased expression of ALPL protein (PMID 34668566)
- [the compound co-treated with Ozone] results in decreased expression of AMD1 mRNA (PMID 32699268)
- [the compound co-treated with Ozone] results in increased oxidation of AMDHD2 mRNA (PMID 32699268)
- [the compound co-treated with Ozone] results in increased oxidation of AMFR mRNA (PMID 32699268)
- [the compound co-treated with Ozone] results in increased oxidation of AMMECR1L mRNA (PMID 32699268)
- [the compound co-treated with Ozone] results in increased expression of AMOTL2 mRNA (PMID 32699268)
- [the compound co-treated with Ozone] results in decreased expression of AMPD2 mRNA (PMID 32699268)
- [the compound co-treated with Ozone] results in increased oxidation of AMZ2 mRNA (PMID 32699268)
- [the compound co-treated with Ozone] results in increased expression of ANAPC11 mRNA (PMID 32699268)
- [the compound co-treated with Ozone] results in increased oxidation of ANGPTL4 mRNA (PMID 32699268)
- [the compound co-treated with Ozone] results in increased oxidation of ANKFY1 mRNA (PMID 32699268)
- [the compound co-treated with Ozone] results in increased oxidation of ANKHD1 mRNA (PMID 32699268)
- [the compound co-treated with Ozone] affects the expression of and affects the oxidation of ANKRD11 mRNA (PMID 32699268)
- [the compound co-treated with Ozone] results in increased expression of ANO6 mRNA (PMID 32699268)
- [the compound co-treated with Ozone] results in increased expression of ANTXR1 mRNA (PMID 32699268)
- [the compound co-treated with Ozone] results in decreased expression of ANXA1 mRNA (PMID 32699268)
- [the compound co-treated with Ozone] results in increased expression of AOPEP mRNA (PMID 32699268)
- [the compound co-treated with Ozone] results in increased oxidation of AP1AR mRNA (PMID 32699268)
- [the compound co-treated with Ozone] results in increased oxidation of AP1B1 mRNA (PMID 32699268)
- [the compound co-treated with Ozone] results in increased oxidation of AP1G1 mRNA (PMID 32699268)
- [the compound co-treated with Ozone] results in increased oxidation of AP1G2 mRNA (PMID 32699268)
- [the compound co-treated with Ozone] results in increased oxidation of AP1S1 mRNA (PMID 32699268)
- [the compound co-treated with Ozone] results in increased oxidation of AP2A1 mRNA (PMID 32699268)
- [the compound co-treated with Ozone] results in increased oxidation of AP2A2 mRNA (PMID 32699268)
- [the compound co-treated with Ozone] results in increased oxidation of AP2M1 mRNA (PMID 32699268)
- [the compound co-treated with Ozone] results in increased oxidation of AP3D1 mRNA (PMID 32699268)
- [the compound co-treated with Ozone] affects the expression of AP5Z1 mRNA (PMID 32699268)
- [the compound co-treated with Ozone] results in decreased expression of APBB2 mRNA (PMID 32699268)
- [the compound co-treated with Ozone] results in increased expression of APBB3 mRNA (PMID 32699268)
- [the compound co-treated with Ozone] results in increased oxidation of APLP2 mRNA (PMID 32699268)
- [the compound co-treated with Ozone] results in decreased expression of APOL3 mRNA (PMID 32699268)
- [the compound co-treated with Ozone] results in decreased expression of APOLD1 mRNA (PMID 32699268)
- [the compound co-treated with Ozone] results in increased expression of and results in increased oxidation of APP mRNA (PMID 32699268)
- [the compound co-treated with Ozone] results in increased oxidation of APTX mRNA (PMID 32699268)
- [the compound co-treated with Ozone] results in increased oxidation of AR mRNA (PMID 32699268)
- [the compound co-treated with Ozone] results in decreased expression of and results in increased oxidation of ARAP1 mRNA (PMID 32699268)
- [the compound co-treated with Ozone] results in increased oxidation of ARCN1 mRNA (PMID 32699268)
- [the compound co-treated with Ozone] results in increased expression of AREL1 mRNA (PMID 32699268)
- [the compound co-treated with Ozone] results in increased expression of and results in increased oxidation of ARFGAP2 mRNA (PMID 32699268)
- [the compound co-treated with Ozone] results in increased oxidation of ARFGAP3 mRNA (PMID 32699268)
- [the compound co-treated with Ozone] results in increased oxidation of ARFGEF1 mRNA (PMID 32699268)
- [the compound co-treated with Ozone] results in decreased expression of ARFIP1 mRNA (PMID 32699268)
- [the compound co-treated with Ozone] results in increased expression of ARFIP2 mRNA (PMID 32699268)
- [the compound co-treated with Ozone] results in increased oxidation of ARHGAP19 mRNA (PMID 32699268)
- [the compound co-treated with Ozone] results in decreased expression of ARHGAP23 mRNA (PMID 32699268)
- [the compound co-treated with Ozone] results in increased oxidation of ARHGAP26 mRNA (PMID 32699268)
- [the compound co-treated with Ozone] results in increased oxidation of ARHGDIB mRNA (PMID 32699268)
- [the compound co-treated with Ozone] results in increased oxidation of ARHGEF16 mRNA (PMID 32699268)
- [the compound co-treated with Ozone] results in decreased expression of ARHGEF9 mRNA (PMID 32699268)
- [the compound co-treated with Ozone] results in increased oxidation of ARID1B mRNA (PMID 32699268)
- [the compound co-treated with Ozone] results in increased expression of ARID4B mRNA (PMID 32699268)
- [the compound co-treated with Ozone] results in decreased expression of ARID5A mRNA (PMID 32699268)
- [the compound co-treated with Ozone] results in increased expression of ARIH2 mRNA (PMID 32699268)
- [the compound co-treated with Ozone] results in decreased expression of ARL5B mRNA (PMID 32699268)
- [the compound co-treated with Ozone] results in increased expression of ARL6IP4 mRNA (PMID 32699268)
- [the compound co-treated with Ozone] results in increased oxidation of ARL8B mRNA (PMID 32699268)
- [the compound co-treated with Ozone] results in decreased expression of ARMCX2 mRNA (PMID 32699268)
- [the compound co-treated with Ozone] results in decreased expression of ARNT mRNA (PMID 32699268)
- [the compound co-treated with Ozone] results in increased oxidation of ARPC1B mRNA (PMID 32699268)
- [the compound co-treated with Ozone] results in decreased expression of ARPC5L mRNA (PMID 32699268)
- [the compound co-treated with Ozone] results in increased oxidation of ARPIN-AP3S2 mRNA (PMID 32699268)
- [the compound co-treated with Ozone] results in increased expression of ARPP19 mRNA (PMID 32699268)
- [the compound co-treated with Ozone] results in increased oxidation of ARRB2 mRNA (PMID 32699268)
- [the compound co-treated with Ozone] results in increased expression of and results in increased oxidation of ARVCF mRNA (PMID 32699268)
- [the compound co-treated with Ozone] results in increased expression of ASAH1 mRNA (PMID 32699268)
- [the compound co-treated with Ozone] results in decreased expression of ASB1 mRNA (PMID 32699268)
- [the compound co-treated with Ozone] results in increased oxidation of ASNSD1 mRNA (PMID 32699268)
- [the compound co-treated with Ozone] results in decreased expression of ATAD3A mRNA (PMID 32699268)
- [the compound co-treated with Ozone] results in decreased expression of ATE1 mRNA (PMID 32699268)
- [the compound co-treated with Ozone] results in increased oxidation of ATF2 mRNA (PMID 32699268)
- [the compound co-treated with Ozone] results in increased oxidation of ATF7IP mRNA (PMID 32699268)
- [the compound co-treated with Ozone] results in increased oxidation of ATG14 mRNA (PMID 32699268)
- [the compound co-treated with Ozone] results in decreased expression of ATG16L2 mRNA (PMID 32699268)
- [the compound co-treated with Ozone] results in decreased expression of ATG2A mRNA (PMID 32699268)
- [the compound co-treated with Ozone] results in increased oxidation of ATG4B mRNA (PMID 32699268)
- [the compound co-treated with Ozone] results in decreased expression of ATG5 mRNA (PMID 32699268)
- [the compound co-treated with Ozone] results in increased expression of ATL3 mRNA (PMID 32699268)
- [the compound co-treated with Ozone] results in increased oxidation of ATM mRNA (PMID 32699268)
- [the compound co-treated with Ozone] results in decreased expression of ATOSA mRNA (PMID 32699268)
- [the compound co-treated with Ozone] results in decreased expression of ATOSB mRNA (PMID 32699268)
- [the compound co-treated with Ozone] results in increased oxidation of ATP13A2 mRNA (PMID 32699268)
- [the compound co-treated with Ozone] results in decreased expression of ATP2A2 mRNA (PMID 32699268)
- [the compound co-treated with Ozone] results in increased oxidation of ATP2B4 mRNA (PMID 32699268)
- [the compound co-treated with Ozone] results in increased oxidation of ATP2C1 mRNA (PMID 32699268)
- [the compound co-treated with Ozone] results in increased expression of ATP5F1D mRNA (PMID 32699268)
- [the compound co-treated with Ozone] results in decreased expression of ATP5PB mRNA (PMID 32699268)
- [the compound co-treated with Ozone] results in increased oxidation of ATP6AP2 mRNA (PMID 32699268)
- [the compound co-treated with Ozone] results in increased oxidation of ATP6V0A1 mRNA (PMID 32699268)
- [the compound co-treated with Ozone] results in increased oxidation of ATP6V0D1 mRNA (PMID 32699268)
- [the compound co-treated with Ozone] results in decreased expression of ATP6V1B2 mRNA (PMID 32699268)
- [the compound co-treated with Ozone] results in increased oxidation of ATP6V1D mRNA (PMID 32699268)
- [the compound co-treated with Ozone] results in decreased expression of ATPAF1 mRNA (PMID 32699268)
- [the compound co-treated with Ozone] results in decreased expression of ATRX mRNA (PMID 32699268)
- [the compound co-treated with Ozone] results in decreased expression of ATXN1L mRNA (PMID 32699268)
- [the compound co-treated with Ozone] results in decreased expression of ATXN7L3 mRNA (PMID 32699268)
- [the compound co-treated with Ozone] results in increased expression of AURKA mRNA (PMID 32699268)
- [the compound co-treated with Ozone] results in increased oxidation of AZIN1 mRNA (PMID 32699268)
- [the compound co-treated with Ozone] results in increased expression of B3GALNT1 mRNA (PMID 32699268)
- [the compound co-treated with Ozone] results in increased expression of B4GALT2 mRNA (PMID 32699268)
- [the compound co-treated with Ozone] results in increased expression of B4GALT4 mRNA (PMID 32699268)
- [the compound co-treated with Ozone] results in increased oxidation of B4GALT7 mRNA (PMID 32699268)
- [the compound co-treated with Ozone] results in increased oxidation of BACH1 mRNA (PMID 32699268)
- [the compound co-treated with Ozone] results in decreased expression of BAG1 mRNA (PMID 32699268)
- [the compound co-treated with Ozone] results in increased oxidation of BAIAP2 mRNA (PMID 32699268)
- [the compound co-treated with Ozone] results in increased oxidation of BAX mRNA (PMID 32699268)
- [the compound co-treated with Ozone] results in decreased expression of BAZ2B mRNA (PMID 32699268)
- [the compound co-treated with Ozone] results in increased expression of BBC3 mRNA (PMID 32699268)
- [the compound co-treated with Ozone] results in decreased expression of BBX mRNA (PMID 32699268)
- [the compound co-treated with Ozone] results in increased oxidation of BCAR3 mRNA (PMID 32699268)
- [the compound co-treated with Ozone] results in decreased expression of BCAS3 mRNA (PMID 32699268)
- [the compound co-treated with Ozone] results in increased oxidation of BCKDHA mRNA (PMID 32699268)
- [the compound co-treated with Ozone] results in decreased expression of BCL2L11 mRNA (PMID 32699268)
- [the compound co-treated with Ozone] results in increased oxidation of BCLAF1 mRNA (PMID 32699268)
- [the compound co-treated with Ozone] results in increased oxidation of BCOR mRNA (PMID 32699268)
- [the compound co-treated with Ozone] results in decreased expression of BEST1 mRNA (PMID 32699268)
- [the compound co-treated with Ozone] results in decreased expression of BIVM mRNA (PMID 32699268)
- [the compound co-treated with Ozone] results in decreased expression of BLM mRNA (PMID 32699268)
- [the compound co-treated with Ozone] results in increased oxidation of BLOC1S5 mRNA (PMID 32699268)
- [the compound co-treated with Ozone] results in increased oxidation of BLOC1S5-TXNDC5 mRNA (PMID 32699268)
- [the compound co-treated with Ozone] results in decreased expression of and results in increased oxidation of BLTP1 mRNA (PMID 32699268)
- [the compound co-treated with Ozone] results in increased expression of BMP1 mRNA (PMID 32699268)
- [the compound co-treated with Ozone] results in decreased expression of BNIP3L mRNA (PMID 32699268)
- [the compound co-treated with Ozone] results in increased expression of BOD1 mRNA (PMID 32699268)
- [the compound co-treated with Ozone] results in increased expression of BORA mRNA (PMID 32699268)
- [the compound co-treated with Ozone] results in decreased expression of BPTF mRNA (PMID 32699268)
- [the compound co-treated with Ozone] results in decreased expression of BRCA1 mRNA (PMID 32699268)
- [the compound co-treated with Ozone] results in decreased expression of BRD1 mRNA (PMID 32699268)
- [the compound co-treated with Ozone] results in decreased expression of and results in increased oxidation of BRD2 mRNA (PMID 32699268)
- [the compound co-treated with Ozone] results in decreased expression of and results in increased oxidation of BRD8 mRNA (PMID 32699268)
- [the compound co-treated with Ozone] results in increased oxidation of BROX mRNA (PMID 32699268)
- [the compound co-treated with Ozone] results in decreased expression of BSDC1 mRNA (PMID 32699268)
- [the compound co-treated with Ozone] results in increased oxidation of BSG mRNA (PMID 32699268)
- [the compound co-treated with Ozone] results in decreased expression of BTBD3 mRNA (PMID 32699268)
- [the compound co-treated with Ozone] results in decreased expression of and results in increased oxidation of BTBD7 mRNA (PMID 32699268)
- [the compound co-treated with Ozone] results in increased oxidation of BTBD8 mRNA (PMID 32699268)
- [the compound co-treated with Ozone] results in decreased expression of BTRC mRNA (PMID 32699268)
- [the compound co-treated with Ozone] results in increased oxidation of BUB1 mRNA (PMID 32699268)
- [the compound co-treated with Ozone] results in increased oxidation of BUD31 mRNA (PMID 32699268)
- [the compound co-treated with Ozone] results in increased oxidation of BZW1 mRNA (PMID 32699268)
- [the compound co-treated with Ozone] results in increased oxidation of BZW2 mRNA (PMID 32699268)
- [the compound co-treated with Ozone] results in increased oxidation of C1QBP mRNA (PMID 32699268)
- [the compound co-treated with Ozone] results in increased expression of C1QTNF6 mRNA (PMID 32699268)
- [the compound co-treated with Ozone] results in decreased expression of C1R mRNA (PMID 32699268)
- [the compound co-treated with Ozone] results in increased oxidation of C1S mRNA (PMID 32699268)
- [the compound co-treated with Ozone] results in decreased expression of C2CD2 mRNA (PMID 32699268)
- [the compound co-treated with Ozone] results in increased oxidation of C4A mRNA (PMID 32699268)
- [the compound co-treated with Ozone] results in increased oxidation of C4B mRNA (PMID 32699268)
- [the compound co-treated with Ozone] results in decreased expression of C5ORF24 mRNA (PMID 32699268)
- [the compound co-treated with Ozone] results in decreased expression of CABIN1 mRNA (PMID 32699268)
- [the compound co-treated with Ozone] results in decreased expression of CAD mRNA (PMID 32699268)
- [the compound co-treated with Ozone] results in increased oxidation of CALCOCO2 mRNA (PMID 32699268)
- [the compound co-treated with Ozone] results in decreased expression of CALD1 mRNA (PMID 32699268)
- [the compound co-treated with Ozone] results in increased expression of and results in increased oxidation of CALM1 mRNA (PMID 32699268)
- [the compound co-treated with Ozone] results in decreased expression of CALM2 mRNA (PMID 32699268)
- [the compound co-treated with Ozone] results in increased oxidation of CALR mRNA (PMID 32699268)
- [the compound co-treated with Ozone] results in decreased expression of CAMK4 mRNA (PMID 32699268)
- [the compound co-treated with Ozone] results in increased oxidation of CAMKK1 mRNA (PMID 32699268)
- [the compound co-treated with Ozone] results in decreased expression of CAMSAP1 mRNA (PMID 32699268)
- [the compound co-treated with Ozone] results in increased expression of CANT1 mRNA (PMID 32699268)
- [the compound co-treated with Ozone] results in decreased expression of and results in increased oxidation of CANX mRNA (PMID 32699268)
- [the compound co-treated with Ozone] results in increased oxidation of CAP1 mRNA (PMID 32699268)
- [the compound co-treated with Ozone] results in increased oxidation of CAPG mRNA (PMID 32699268)
- [the compound co-treated with Ozone] results in increased oxidation of CAPN10 mRNA (PMID 32699268)
- [the compound co-treated with Ozone] results in increased expression of CAPN5 mRNA (PMID 32699268)
- [the compound co-treated with Ozone] results in decreased expression of and results in increased oxidation of CAPRIN1 mRNA (PMID 32699268)
- [the compound co-treated with Ozone] results in increased oxidation of CAPZA1 mRNA (PMID 32699268)
- [the compound co-treated with Ozone] results in increased expression of CARHSP1 mRNA (PMID 32699268)
- [the compound co-treated with Ozone] results in increased oxidation of CASP1 mRNA (PMID 32699268)
- [the compound co-treated with Ozone] affects the expression of CASP10 mRNA (PMID 32699268)
- [the compound co-treated with Ozone] results in increased expression of CASP7 mRNA (PMID 32699268)
- [the compound co-treated with Ozone] results in increased oxidation of CAST mRNA (PMID 32699268)
- [the compound co-treated with Ozone] results in decreased expression of CAV1 mRNA (PMID 32699268)
- [the compound co-treated with Ozone] results in decreased expression of CBL mRNA (PMID 32699268)
- [the compound co-treated with Ozone] results in increased expression of CBLB mRNA (PMID 32699268)
- [the compound co-treated with Ozone] results in increased expression of CBS mRNA (PMID 32699268)
- [the compound co-treated with Ozone] results in decreased expression of CBX6 mRNA (PMID 32699268)
- [the compound co-treated with Ozone] results in increased oxidation of CC2D2A mRNA (PMID 32699268)
- [the compound co-treated with Ozone] results in increased oxidation of CCDC12 mRNA (PMID 32699268)
- [the compound co-treated with Ozone] results in increased oxidation of CCDC68 mRNA (PMID 32699268)
- [the compound co-treated with Ozone] results in increased oxidation of CCDC86 mRNA (PMID 32699268)
- [the compound co-treated with Ozone] results in decreased expression of and results in increased oxidation of CCDC88A mRNA (PMID 32699268)
- [the compound co-treated with Ozone] results in increased oxidation of CCNB1 mRNA (PMID 32699268)
- [the compound co-treated with Ozone] results in increased oxidation of CCNB1IP1 mRNA (PMID 32699268)
- [the compound co-treated with Ozone] results in increased oxidation of CCNG1 mRNA (PMID 32699268)
- [the compound co-treated with Ozone] results in decreased expression of CCNG2 mRNA (PMID 32699268)
- [the compound co-treated with Ozone] results in increased oxidation of CCNI mRNA (PMID 32699268)
- [the compound co-treated with Ozone] results in increased oxidation of CCNJL mRNA (PMID 32699268)
- [the compound co-treated with Ozone] results in decreased expression of CCNL1 mRNA (PMID 32699268)
- [the compound co-treated with Ozone] results in increased expression of CCNT2 mRNA (PMID 32699268)
- [the compound co-treated with Ozone] results in increased oxidation of CCNY mRNA (PMID 32699268)
- [the compound co-treated with Ozone] results in increased oxidation of CCNYL1 mRNA (PMID 32699268)
- [the compound co-treated with Ozone] results in increased oxidation of CCT6A mRNA (PMID 32699268)
- [the compound co-treated with Ozone] results in increased oxidation of CCZ1B mRNA (PMID 32699268)
- [the compound co-treated with Ozone] results in decreased expression of CD164 mRNA (PMID 32699268)
- [the compound co-treated with Ozone] results in increased expression of CD47 mRNA (PMID 32699268)
- [the compound co-treated with Ozone] results in increased expression of CD81 mRNA (PMID 32699268)
- [the compound co-treated with Ozone] results in increased oxidation of CD83 mRNA (PMID 32699268)
- [the compound co-treated with Ozone] results in increased expression of and results in increased oxidation of CD9 mRNA (PMID 32699268)

Compound: Volatile Organic Compounds (MeSH D055549)
